Differential Roles for DUSP Family Members in Epithelial-to-Mesenchymal Transition and Cancer Stem Cell Regulation in Breast Cancer
Differential Roles for DUSP Family Members in Epithelial-to-Mesenchymal Transition and Cancer Stem Cell Regulation in Breast Cancer. Tara Boulding, et al. PLoS One. 2016;11(2):e0148065. PMC4747493, F8

Step 1: Activation of the PKC-θ pathway by inflammatory signals leads to DUSP4 phosphorylation and nuclear translocation. Phosphorylation of these proteins, either directly or indirectly by PKC-θ, maintains them in the nucleus []. PKC-θ also directly binds DUSP4 and leads to DUSP4 transcription. Step 2: DUSP4 and p300 co-exist in the epigenomic context. Step 3: DUSP4 dephosphorylates the inhibitory serine-89 phosphorylation mark of p300. Step 4: This allows phosphorylation of p300-1834 by protein kinases, such as PKC-θ and Akt [,]. Step 5: p300-1834p promotes H3K27 acetylation.

Candidate Homo sapiens genes, from OCR of the figure and alias matching: IL6, EGF, EGFR, DUSP6, DUSP4, DUSP1
